Curated chemical-gene interactions, Comparative Toxicogenomics Database
Organism: Rattus norvegicus

The compound results in decreased expression of protein:
- Cyp2e1 (PMID 8117321)

Effects on cell and tissue processes:
- Acetylcarnitine inhibits the reaction [[sodium arsenite results in decreased cell redox homeostasis] which results in decreased abundance of the compound], in Liver (PMID 26349760)
- Acetylcarnitine inhibits the reaction [[sodium arsenite results in decreased cell redox homeostasis] which results in decreased abundance of the compound], in Kidney (PMID 26349760)
- Acetylcarnitine inhibits the reaction [[sodium arsenite results in decreased cell redox homeostasis] which results in decreased abundance of the compound], in Myocardium (PMID 26349760)
- Acetylcarnitine inhibits the reaction [[sodium arsenite results in decreased cell redox homeostasis] which results in decreased abundance of the compound], in Lung (PMID 26349760)
- Acetylcarnitine inhibits the reaction [[sodium arsenite results in decreased cell redox homeostasis] which results in decreased abundance of the compound], in Brain (PMID 26349760)
- Acetylcarnitine inhibits the reaction [[sodium arsenite results in decreased cell redox homeostasis] which results in decreased abundance of the compound], in Plasma (PMID 26349760)
- Acetylcysteine inhibits the reaction [[Dimethoate affects cell redox homeostasis] which results in decreased abundance of the compound], in Testis (PMID 26769589)
- [barium chloride results in decreased cell redox homeostasis] which results in decreased abundance of the compound, in Liver (PMID 26732703)
- [Dimethoate affects cell redox homeostasis] which results in decreased abundance of the compound, in Testis (PMID 26769589)
- Finasteride inhibits the reaction [[Testosterone results in decreased cell redox homeostasis] which results in decreased abundance of the compound], in Prostate (PMID 27866977)
- [Fructose results in decreased cell redox homeostasis] which results in decreased abundance of the compound, in Liver (PMID 25679220)
- geraniol inhibits the reaction [[Fructose results in decreased cell redox homeostasis] which results in decreased abundance of the compound], in Liver (PMID 25679220)
- [Glyphosate results in decreased cell redox homeostasis] which results in decreased abundance of the compound, in Liver (PMID 30821249)
- Pioglitazone inhibits the reaction [[Fructose results in decreased cell redox homeostasis] which results in decreased abundance of the compound], in Liver (PMID 25679220)
- Plant Extracts inhibits the reaction [[barium chloride results in decreased cell redox homeostasis] which results in decreased abundance of the compound], in Liver (PMID 26732703)
- Qing Ye Dan inhibits the reaction [[Testosterone results in decreased cell redox homeostasis] which results in decreased abundance of the compound], in Prostate (PMID 27866977)
- Quercetin inhibits the reaction [[Glyphosate results in decreased cell redox homeostasis] which results in decreased abundance of the compound], in Liver (PMID 30821249)
- [sodium arsenate results in decreased cell redox homeostasis] which results in decreased abundance of the compound, in Kidney Cortex (PMID 24562057)
- [sodium arsenate results in decreased cell redox homeostasis] which results in decreased abundance of the compound, in Kidney Medulla (PMID 24562057)
- [sodium arsenite results in decreased cell redox homeostasis] which results in decreased abundance of the compound, in Liver (PMID 26349760)
- [sodium arsenite results in decreased cell redox homeostasis] which results in decreased abundance of the compound, in Kidney (PMID 26349760, 28366046)
- [sodium arsenite results in decreased cell redox homeostasis] which results in decreased abundance of the compound, in Myocardium (PMID 26349760)
- [sodium arsenite results in decreased cell redox homeostasis] which results in decreased abundance of the compound, in Lung (PMID 26349760)
- [sodium arsenite results in decreased cell redox homeostasis] which results in decreased abundance of the compound, in Brain (PMID 26349760)
- [sodium arsenite results in decreased cell redox homeostasis] which results in decreased abundance of the compound, in Plasma (PMID 26349760)
- [sodium arsenite results in decreased cell redox homeostasis] which results in decreased abundance of the compound, in Heart (PMID 28366046)
- swertiamarin inhibits the reaction [[Testosterone results in decreased cell redox homeostasis] which results in decreased abundance of the compound], in Prostate (PMID 27866977)
- [Testosterone results in decreased cell redox homeostasis] which results in decreased abundance of the compound, in Prostate (PMID 27866977)
- [[Vildagliptin affects response to wounding] which results in increased cell redox homeostasis] which results in increased abundance of the compound, in Ileum (PMID 32171571)
- [Chlorpyrifos affects response to oxidative stress] which results in decreased abundance of the compound, in Heart (PMID 31400774)
- Chlorpyrifos inhibits the reaction [[Streptozocin affects response to oxidative stress] which results in decreased abundance of the compound], in Heart (PMID 31400774)
- [[Propolis co-treated with Streptozocin] affects response to oxidative stress] which results in decreased abundance of the compound, in Heart (PMID 31400774)
- [[Propolis co-treated with Streptozocin co-treated with Chlorpyrifos] affects response to oxidative stress] which results in decreased abundance of the compound, in Heart (PMID 31400774)
- [Streptozocin affects response to oxidative stress] which results in decreased abundance of the compound, in Heart (PMID 31400774)
- [[Streptozocin co-treated with Chlorpyrifos] affects response to oxidative stress] which results in decreased abundance of the compound, in Heart (PMID 31400774)
- Streptozocin inhibits the reaction [[Chlorpyrifos affects response to oxidative stress] which results in decreased abundance of the compound], in Heart (PMID 31400774)
- costus absolute inhibits the reaction [[cupric oxide analog results in increased sulfur compound metabolic process] which results in increased abundance of the compound], in Myocardium (PMID 36286243)
- [cupric oxide analog results in increased sulfur compound metabolic process] which results in increased abundance of the compound, in Myocardium (PMID 36286243)
- [Lipopolysaccharides affects sulfur compound metabolic process] which results in decreased abundance of the compound, in Blood (PMID 11401418)
- Quercetin inhibits the reaction [[Lipopolysaccharides affects sulfur compound metabolic process] which results in decreased abundance of the compound], in Blood (PMID 11401418)
- [sodium chlorate results in increased sulfur compound metabolic process] which results in decreased abundance of the compound, in Kidney (PMID 30144278)

Compound: Sulfhydryl Compounds (MeSH D013438)
